sodium arsenite (part 47 of 66)
Homo sapiens, Comparative Toxicogenomics Database, MeSH C017947

- [sodium arsenite results in increased abundance of Arsenic] which results in increased expression of TRMT10C mRNA (PMID 39836092)
- [[sodium arsenite results in increased abundance of Arsenic] co-treated with [manganese chloride results in increased abundance of Manganese]] results in decreased expression of TRMU mRNA (PMID 39836092)
- [[sodium arsenite results in increased abundance of Arsenic] co-treated with [manganese chloride results in increased abundance of Manganese]] results in increased expression of TRMU mRNA (PMID 39836092)
- [sodium arsenite results in increased abundance of Arsenic] which results in decreased expression of TRMU mRNA (PMID 39836092)
- [[sodium arsenite results in increased abundance of Arsenic] co-treated with [manganese chloride results in increased abundance of Manganese]] results in decreased expression of TRNAU1AP mRNA (PMID 39836092)
- [sodium arsenite results in increased abundance of Arsenic] which results in decreased expression of TRNAU1AP mRNA (PMID 39836092)
- [[sodium arsenite results in increased abundance of Arsenic] co-treated with [manganese chloride results in increased abundance of Manganese]] results in increased expression of TRO mRNA (PMID 39836092)
- [sodium arsenite results in increased abundance of Arsenic] which results in increased expression of TRO mRNA (PMID 39836092)
- [[sodium arsenite results in increased abundance of Arsenic] co-treated with [manganese chloride results in increased abundance of Manganese]] results in increased expression of TRPT1 mRNA (PMID 39836092)
- [sodium arsenite results in increased abundance of Arsenic] which results in decreased expression of TRRAP mRNA (PMID 39836092)
- [[sodium arsenite results in increased abundance of Arsenic] co-treated with [manganese chloride results in increased abundance of Manganese]] results in increased expression of TRUB1 mRNA (PMID 39836092)
- [sodium arsenite results in increased abundance of Arsenic] which results in increased expression of TRUB1 mRNA (PMID 39836092)
- [sodium arsenite results in increased abundance of Arsenic] which results in decreased expression of TSFM mRNA (PMID 39836092)
- [sodium arsenite results in increased abundance of Arsenic] which results in decreased expression of TSKU mRNA (PMID 39836092)
- [[sodium arsenite results in increased abundance of Arsenic] co-treated with [manganese chloride results in increased abundance of Manganese]] results in increased expression of TSN mRNA (PMID 39836092)
- [[sodium arsenite results in increased abundance of Arsenic] co-treated with [manganese chloride results in increased abundance of Manganese]] results in increased expression of TSNAX mRNA (PMID 39836092)
- [sodium arsenite results in increased abundance of Arsenic] which results in increased expression of TSNAX mRNA (PMID 39836092)
- [sodium arsenite results in increased abundance of Arsenic] which results in decreased expression of TSPAN17 mRNA (PMID 39836092)
- sodium arsenite results in decreased expression of and affects the splicing of TSPAN18 mRNA (PMID 25879800)
- [sodium arsenite results in increased abundance of Arsenic] which results in increased expression of TSPAN18 mRNA (PMID 39836092)
- [sodium arsenite results in increased abundance of Arsenic] which results in decreased expression of TSPAN31 mRNA (PMID 39836092)
- [[sodium arsenite results in increased abundance of Arsenic] co-treated with [manganese chloride results in increased abundance of Manganese]] results in decreased expression of TSPAN4 mRNA (PMID 39836092)
- [sodium arsenite results in increased abundance of Arsenic] which results in decreased expression of TSPAN4 mRNA (PMID 39836092)
- [sodium arsenite results in increased abundance of Arsenic] which results in decreased expression of TSPAN5 mRNA (PMID 39836092)
- [sodium arsenite results in increased abundance of Arsenic] which results in increased expression of TSPYL2 mRNA (PMID 39836092)
- [[sodium arsenite results in increased abundance of Arsenic] co-treated with [manganese chloride results in increased abundance of Manganese]] results in increased expression of TSPYL4 mRNA (PMID 39836092)
- [sodium arsenite results in increased abundance of Arsenic] which results in increased expression of TSPYL4 mRNA (PMID 39836092)
- [[sodium arsenite results in increased abundance of Arsenic] co-treated with [manganese chloride results in increased abundance of Manganese]] results in increased expression of TSR2 mRNA (PMID 39836092)
- [sodium arsenite results in increased abundance of Arsenic] which results in increased expression of TSR2 mRNA (PMID 39836092)
- sodium arsenite inhibits the reaction [TSR3 protein binds to Ribonucleotides] (PMID 30528433)
- [[sodium arsenite results in increased abundance of Arsenic] co-treated with [manganese chloride results in increased abundance of Manganese]] results in increased expression of TTC1 mRNA (PMID 39836092)
- [sodium arsenite results in increased abundance of Arsenic] which results in increased expression of TTC1 mRNA (PMID 39836092)
- [[sodium arsenite results in increased abundance of Arsenic] co-treated with [manganese chloride results in increased abundance of Manganese]] results in decreased expression of TTC12 mRNA (PMID 39836092)
- [sodium arsenite results in increased abundance of Arsenic] which results in decreased expression of TTC12 mRNA (PMID 39836092)
- [[sodium arsenite results in increased abundance of Arsenic] co-treated with [manganese chloride results in increased abundance of Manganese]] results in decreased expression of TTC13 mRNA (PMID 39836092)
- [sodium arsenite results in increased abundance of Arsenic] which results in increased expression of TTC14 mRNA (PMID 39836092)
- [sodium arsenite results in increased abundance of Arsenic] which results in increased expression of TTC21B mRNA (PMID 39836092)
- [[sodium arsenite results in increased abundance of Arsenic] co-treated with [manganese chloride results in increased abundance of Manganese]] results in decreased expression of TTC3 mRNA (PMID 39836092)
- [[sodium arsenite results in increased abundance of Arsenic] co-treated with [manganese chloride results in increased abundance of Manganese]] results in decreased expression of TTC31 mRNA (PMID 39836092)
- [sodium arsenite results in increased abundance of Arsenic] which results in decreased expression of TTC31 mRNA (PMID 39836092)
- [[sodium arsenite results in increased abundance of Arsenic] co-treated with [manganese chloride results in increased abundance of Manganese]] results in increased expression of TTC33 mRNA (PMID 39836092)
- [sodium arsenite results in increased abundance of Arsenic] which results in increased expression of TTC33 mRNA (PMID 39836092)
- [sodium arsenite results in increased abundance of Arsenic] which results in increased expression of TTC39C mRNA (PMID 39836092)
- [[sodium arsenite results in increased abundance of Arsenic] co-treated with [manganese chloride results in increased abundance of Manganese]] results in increased expression of TTC9C mRNA (PMID 39836092)
- [sodium arsenite results in increased abundance of Arsenic] which results in increased expression of TTC9C mRNA (PMID 39836092)
- [sodium arsenite co-treated with lead acetate] results in decreased expression of TTI1 protein (PMID 38072110)
- sodium arsenite results in decreased expression of and affects the splicing of TTLL1 mRNA (PMID 25879800)
- [[sodium arsenite results in increased abundance of Arsenic] co-treated with [manganese chloride results in increased abundance of Manganese]] results in increased expression of TTLL11 mRNA (PMID 39836092)
- [sodium arsenite results in increased abundance of Arsenic] which results in increased expression of TTLL11 mRNA (PMID 39836092)
- [[sodium arsenite results in increased abundance of Arsenic] co-treated with [manganese chloride results in increased abundance of Manganese]] results in increased expression of TTLL12 mRNA (PMID 39836092)
- [sodium arsenite results in increased abundance of Arsenic] which results in increased expression of TTLL12 mRNA (PMID 39836092)
- [sodium arsenite results in increased abundance of Arsenic] which results in decreased expression of TTLL5 mRNA (PMID 39836092)
- [[sodium arsenite results in increased abundance of Arsenic] co-treated with [manganese chloride results in increased abundance of Manganese]] results in decreased expression of TTYH3 mRNA (PMID 39836092)
- [sodium arsenite results in increased abundance of Arsenic] which results in decreased expression of TTYH3 mRNA (PMID 39836092)
- [sodium arsenite results in increased abundance of Arsenic] which results in increased expression of TUBA3E mRNA (PMID 39836092)
- [sodium arsenite co-treated with Tretinoin] results in increased expression of TUBB protein (PMID 39571964)
- [sodium arsenite results in increased abundance of Arsenic] which results in decreased expression of TUBB2B mRNA (PMID 39836092)
- monoisoamyl-2,3-dimercaptosuccinate inhibits the reaction [sodium arsenite results in decreased expression of TUBB3 mRNA] (PMID 19615344)
- [sodium arsenite results in increased abundance of Arsenic] which results in increased expression of TUBB8 mRNA (PMID 39836092)
- [[sodium arsenite results in increased abundance of Arsenic] co-treated with [manganese chloride results in increased abundance of Manganese]] results in decreased expression of TUBD1 mRNA (PMID 39836092)
- [sodium arsenite results in increased abundance of Arsenic] which results in decreased expression of TUBD1 mRNA (PMID 39836092)
- [[sodium arsenite results in increased abundance of Arsenic] co-treated with [manganese chloride results in increased abundance of Manganese]] results in decreased expression of TUBG1 mRNA (PMID 39836092)
- [sodium arsenite results in increased abundance of Arsenic] which results in decreased expression of TUBG1 mRNA (PMID 39836092)
- [sodium arsenite results in increased abundance of Arsenic] which results in decreased expression of TUBG2 mRNA (PMID 39836092)
- [sodium arsenite results in increased abundance of Arsenic] which results in decreased expression of TUBGCP4 mRNA (PMID 39836092)
- [[sodium arsenite results in increased abundance of Arsenic] co-treated with [manganese chloride results in increased abundance of Manganese]] results in decreased expression of TUBGCP5 mRNA (PMID 39836092)
- [sodium arsenite results in increased abundance of Arsenic] which results in decreased expression of TUBGCP5 mRNA (PMID 39836092)
- [[sodium arsenite results in increased abundance of Arsenic] co-treated with [manganese chloride results in increased abundance of Manganese]] results in increased expression of TUFT1 mRNA (PMID 39836092)
- [sodium arsenite results in increased abundance of Arsenic] which results in increased expression of TUG1 mRNA (PMID 37864286)
- [sodium arsenite results in increased abundance of Arsenic] which results in increased expression of TUG1 protein (PMID 37864286)
- TUG1 affects the susceptibility to [sodium arsenite results in increased abundance of Arsenic] (PMID 37864286)
- [[sodium arsenite results in increased abundance of Arsenic] co-treated with [manganese chloride results in increased abundance of Manganese]] results in decreased expression of TULP3 mRNA (PMID 39836092)
- [sodium arsenite results in increased abundance of Arsenic] which results in decreased expression of TULP3 mRNA (PMID 39836092)
- [[sodium arsenite results in increased abundance of Arsenic] co-treated with [manganese chloride results in increased abundance of Manganese]] results in decreased expression of TUT4 mRNA (PMID 39836092)
- [sodium arsenite results in increased abundance of Arsenic] which results in decreased expression of TUT4 mRNA (PMID 39836092)
- [sodium arsenite results in increased abundance of Arsenic] which results in decreased expression of TWF2 mRNA (PMID 39836092)
- 2-(4-morpholinyl)-8-phenyl-4H-1-benzopyran-4-one inhibits the reaction [[sodium arsenite results in increased abundance of Arsenic] which results in increased expression of TWIST1 mRNA] (PMID 39818140)
- 2-(4-morpholinyl)-8-phenyl-4H-1-benzopyran-4-one inhibits the reaction [[sodium arsenite results in increased abundance of Arsenic] which results in increased expression of TWIST1 protein] (PMID 33396024, 39818140)
- 4,6-dimorpholino-N-(4-nitrophenyl)-1,3,5-triazin-2-amine promotes the reaction [sodium arsenite results in increased expression of TWIST1 protein] (PMID 38977090)
- Deoxyglucose inhibits the reaction [4,6-dimorpholino-N-(4-nitrophenyl)-1,3,5-triazin-2-amine promotes the reaction [sodium arsenite results in increased expression of TWIST1 protein]] (PMID 38977090)
- Deoxyglucose inhibits the reaction [roxadustat promotes the reaction [sodium arsenite results in increased expression of TWIST1 protein]] (PMID 38977090)
- Deoxyglucose inhibits the reaction [sodium arsenite results in increased expression of TWIST1 protein] (PMID 38977090)
- Lapatinib inhibits the reaction [[sodium arsenite results in increased abundance of Arsenic] which results in increased expression of TWIST1 mRNA] (PMID 33396024)
- Lapatinib inhibits the reaction [[sodium arsenite results in increased abundance of Arsenic] which results in increased expression of TWIST1 protein] (PMID 33396024)
- LY 290042 inhibits the reaction [[sodium arsenite results in increased abundance of Arsenic] which results in increased expression of TWIST1 mRNA] (PMID 33396024)
- reparixin inhibits the reaction [[sodium arsenite results in increased abundance of Arsenic] which results in increased expression of TWIST1 protein] (PMID 33396024)
- roxadustat promotes the reaction [sodium arsenite results in increased expression of TWIST1 protein] (PMID 38977090)
- SB 203580 inhibits the reaction [[sodium arsenite results in increased abundance of Arsenic] which results in increased expression of TWIST1 mRNA] (PMID 33396024)
- SB 203580 inhibits the reaction [[sodium arsenite results in increased abundance of Arsenic] which results in increased expression of TWIST1 protein] (PMID 33396024)
- [[sodium arsenite results in increased abundance of Arsenic] co-treated with [manganese chloride results in increased abundance of Manganese]] results in decreased expression of TWIST1 mRNA (PMID 39836092)
- [sodium arsenite results in increased abundance of Arsenic] which affects the expression of TWIST1 protein (PMID 32645460)
- [sodium arsenite results in increased abundance of Arsenic] which results in increased expression of TWIST1 mRNA (PMID 32645460, 33396024, 39818140)
- [sodium arsenite results in increased abundance of Arsenic] which results in increased expression of TWIST1 protein (PMID 33396024, 39818140)
- stattic inhibits the reaction [[sodium arsenite results in increased abundance of Arsenic] which results in increased expression of TWIST1 mRNA] (PMID 33396024)
- stattic inhibits the reaction [[sodium arsenite results in increased abundance of Arsenic] which results in increased expression of TWIST1 protein] (PMID 33396024)
- U 0126 inhibits the reaction [[sodium arsenite results in increased abundance of Arsenic] which results in increased expression of TWIST1 mRNA] (PMID 33396024)
- U 0126 inhibits the reaction [[sodium arsenite results in increased abundance of Arsenic] which results in increased expression of TWIST1 protein] (PMID 33396024)
- WZB117 inhibits the reaction [4,6-dimorpholino-N-(4-nitrophenyl)-1,3,5-triazin-2-amine promotes the reaction [sodium arsenite results in increased expression of TWIST1 protein]] (PMID 38977090)
- WZB117 inhibits the reaction [roxadustat promotes the reaction [sodium arsenite results in increased expression of TWIST1 protein]] (PMID 38977090)
- WZB117 inhibits the reaction [sodium arsenite results in increased expression of TWIST1 protein] (PMID 38977090)
- [[sodium arsenite results in increased abundance of Arsenic] co-treated with [manganese chloride results in increased abundance of Manganese]] results in increased expression of TXLNG mRNA (PMID 39836092)
- [sodium arsenite results in increased abundance of Arsenic] which results in increased expression of TXLNG mRNA (PMID 39836092)
- [sodium arsenite co-treated with dimethylarsine analog co-treated with methylarsine analog] affects the expression of TXN mRNA (PMID 25873331)
- [sodium arsenite co-treated with monomethylarsonic acid co-treated with Cacodylic Acid] affects the expression of TXN mRNA (PMID 23192986)
- [[sodium arsenite results in increased abundance of Arsenic] co-treated with [manganese chloride results in increased abundance of Manganese]] results in increased expression of TXN mRNA (PMID 39836092)
- [sodium arsenite results in increased abundance of Arsenic] which results in increased expression of TXN mRNA (PMID 39836092)
- [sodium arsenite results in increased abundance of arsenite] which results in increased expression of TXN mRNA (PMID 32076005)
- [[sodium arsenite results in increased abundance of Arsenic] co-treated with [manganese chloride results in increased abundance of Manganese]] results in increased expression of TXNDC15 mRNA (PMID 39836092)
- [sodium arsenite results in increased abundance of Arsenic] which results in increased expression of TXNDC15 mRNA (PMID 39836092)
- [sodium arsenite results in increased abundance of Arsenic] which results in increased expression of TXNDC5 mRNA (PMID 39836092)
- [[sodium arsenite results in increased abundance of Arsenic] co-treated with [manganese chloride results in increased abundance of Manganese]] results in increased expression of TXNDC9 mRNA (PMID 39836092)
- [sodium arsenite results in increased abundance of Arsenic] which results in increased expression of TXNDC9 mRNA (PMID 39836092)
- [sodium arsenite co-treated with lead acetate] results in decreased expression of TXNIP protein (PMID 38072110)
- [sodium arsenite results in increased abundance of Arsenic] which results in decreased expression of TXNIP mRNA (PMID 39836092)
- [sodium arsenite co-treated with Tretinoin] results in decreased expression of TXNL1 protein (PMID 39571964)
- [[sodium arsenite results in increased abundance of Arsenic] co-treated with [manganese chloride results in increased abundance of Manganese]] results in increased expression of TXNL1 mRNA (PMID 39836092)
- [sodium arsenite results in increased abundance of Arsenic] which results in increased expression of TXNL1 mRNA (PMID 39836092)
- [sodium arsenite co-treated with Tretinoin] results in decreased expression of TXNL4A protein (PMID 39571964)
- [sodium arsenite co-treated with dimethylarsine analog co-treated with methylarsine analog] affects the expression of TXNRD1 mRNA (PMID 25873331)
- [sodium arsenite co-treated with monomethylarsonic acid co-treated with Cacodylic Acid] affects the expression of TXNRD1 mRNA (PMID 23192986)
- [[sodium arsenite results in increased abundance of Arsenic] co-treated with [manganese chloride results in increased abundance of Manganese]] results in increased expression of TXNRD1 mRNA (PMID 39836092)
- [sodium arsenite results in increased abundance of Arsenic] which results in increased expression of TXNRD1 mRNA (PMID 39836092)
- [sodium arsenite results in increased abundance of arsenite] which results in increased expression of TXNRD1 mRNA (PMID 32076005)
- [sodium arsenite results in increased abundance of Arsenic] which results in decreased expression of TYK2 mRNA (PMID 39836092)
- [[sodium arsenite results in increased abundance of Arsenic] co-treated with [manganese chloride results in increased abundance of Manganese]] results in decreased expression of TYMS mRNA (PMID 39836092)
- [sodium arsenite results in increased abundance of Arsenic] which results in increased expression of TYW3 mRNA (PMID 39836092)
- [[sodium arsenite results in increased abundance of Arsenic] co-treated with [manganese chloride results in increased abundance of Manganese]] results in increased expression of TYW5 mRNA (PMID 39836092)
- [[sodium arsenite results in increased abundance of Arsenic] co-treated with [manganese chloride results in increased abundance of Manganese]] results in decreased expression of UACA mRNA (PMID 39836092)
- [sodium arsenite results in increased abundance of Arsenic] which results in decreased expression of UACA mRNA (PMID 39836092)
- AKT activator SC79 promotes the reaction [sodium arsenite results in increased expression of UBA52 mRNA] (PMID 37061066)
- capivasertib inhibits the reaction [sodium arsenite results in increased expression of UBA52 mRNA] (PMID 37061066)
- capivasertib inhibits the reaction [sodium arsenite results in increased expression of UBA52 protein] (PMID 37061066)
- [[sodium arsenite results in increased abundance of Arsenic] co-treated with [manganese chloride results in increased abundance of Manganese]] results in increased expression of UBA6 mRNA (PMID 39836092)
- [sodium arsenite results in increased abundance of Arsenic] which results in increased expression of UBA6 mRNA (PMID 39836092)
- [sodium arsenite results in increased abundance of Arsenic] which results in decreased expression of UBAC1 mRNA (PMID 39836092)
- [sodium arsenite results in increased abundance of Arsenic] which results in increased expression of UBAC2 mRNA (PMID 39836092)
- [[sodium arsenite results in increased abundance of Arsenic] co-treated with [manganese chloride results in increased abundance of Manganese]] results in increased expression of UBALD2 mRNA (PMID 39836092)
- [sodium arsenite results in increased abundance of Arsenic] which results in increased expression of UBALD2 mRNA (PMID 39836092)
- [[sodium arsenite results in increased abundance of Arsenic] co-treated with [manganese chloride results in increased abundance of Manganese]] results in increased expression of UBASH3B mRNA (PMID 39836092)
- [sodium arsenite results in increased abundance of Arsenic] which results in increased expression of UBASH3B mRNA (PMID 39836092)
- [sodium arsenite results in increased abundance of Arsenic] which results in increased expression of UBE2C mRNA (PMID 39836092)
- [sodium arsenite results in increased abundance of Arsenic] which results in increased expression of UBE2E2 mRNA (PMID 39836092)
- [[sodium arsenite results in increased abundance of Arsenic] co-treated with [manganese chloride results in increased abundance of Manganese]] results in increased expression of UBE2L6 mRNA (PMID 39836092)
- [sodium arsenite results in increased abundance of Arsenic] which results in increased expression of UBE2M mRNA (PMID 39836092)
- [sodium arsenite co-treated with Tretinoin] results in decreased expression of UBE2O protein (PMID 39571964)
- [[sodium arsenite results in increased abundance of Arsenic] co-treated with [manganese chloride results in increased abundance of Manganese]] results in increased expression of UBE2O mRNA (PMID 39836092)
- [sodium arsenite results in increased abundance of Arsenic] which results in increased expression of UBE2Q1 mRNA (PMID 39836092)
- [[sodium arsenite results in increased abundance of Arsenic] co-treated with [manganese chloride results in increased abundance of Manganese]] results in increased expression of UBE2S mRNA (PMID 39836092)
- [sodium arsenite results in increased abundance of Arsenic] which results in increased expression of UBE2S mRNA (PMID 39836092)
- [[sodium arsenite results in increased abundance of Arsenic] co-treated with [manganese chloride results in increased abundance of Manganese]] results in increased expression of UBE3A mRNA (PMID 39836092)
- [sodium arsenite results in increased abundance of Arsenic] which results in increased expression of UBE3A mRNA (PMID 39836092)
- [[sodium arsenite results in increased abundance of Arsenic] co-treated with [manganese chloride results in increased abundance of Manganese]] results in increased expression of UBIAD1 mRNA (PMID 39836092)
- [sodium arsenite results in increased abundance of Arsenic] which results in increased expression of UBIAD1 mRNA (PMID 39836092)
- [sodium arsenite results in increased abundance of Arsenic] which results in increased expression of UBL3 mRNA (PMID 39836092)
- [sodium arsenite co-treated with Tretinoin] results in decreased expression of UBLCP1 protein (PMID 39571964)
- [sodium arsenite results in increased abundance of Arsenic] which results in decreased expression of UBN2 mRNA (PMID 39836092)
- [[sodium arsenite results in increased abundance of Arsenic] co-treated with [manganese chloride results in increased abundance of Manganese]] results in increased expression of UBQLN1 mRNA (PMID 39836092)
- [sodium arsenite results in increased abundance of Arsenic] which results in increased expression of UBQLN1 mRNA (PMID 39836092)
- [sodium arsenite results in increased abundance of Arsenic] which results in increased expression of UBR2 mRNA (PMID 39836092)
- [[sodium arsenite results in increased abundance of Arsenic] co-treated with [manganese chloride results in increased abundance of Manganese]] results in increased expression of UBR3 mRNA (PMID 39836092)
- [sodium arsenite results in increased abundance of Arsenic] which results in increased expression of UBR3 mRNA (PMID 39836092)
- [sodium arsenite results in increased abundance of Arsenic] which results in decreased expression of UBR4 mRNA (PMID 39836092)
- [sodium arsenite results in increased abundance of Arsenic] which results in decreased expression of UBR5 mRNA (PMID 39836092)
- [sodium arsenite co-treated with lead acetate] results in decreased expression of UBR7 protein (PMID 38072110)
- [sodium arsenite results in increased abundance of Arsenic] which results in decreased expression of UBTD1 mRNA (PMID 39836092)
- [[sodium arsenite results in increased abundance of Arsenic] co-treated with [manganese chloride results in increased abundance of Manganese]] results in decreased expression of UBTD2 mRNA (PMID 39836092)
- [sodium arsenite results in increased abundance of Arsenic] which results in decreased expression of UBTD2 mRNA (PMID 39836092)
- [[sodium arsenite results in increased abundance of Arsenic] co-treated with [manganese chloride results in increased abundance of Manganese]] results in increased expression of UBXN1 mRNA (PMID 39836092)
- [sodium arsenite results in increased abundance of Arsenic] which results in decreased expression of UBXN2A mRNA (PMID 39836092)
- [sodium arsenite co-treated with lead acetate] results in decreased expression of UBXN2B protein (PMID 38072110)
- [sodium arsenite co-treated with lead acetate] results in decreased expression of UBXN6 protein (PMID 38072110)
- [sodium arsenite results in increased abundance of Arsenic] which results in increased expression of UBXN7 mRNA (PMID 39836092)
- sodium arsenite results in decreased expression of and affects the splicing of UCA1 mRNA (PMID 25879800)
- [[sodium arsenite results in increased abundance of Arsenic] co-treated with [manganese chloride results in increased abundance of Manganese]] results in increased expression of UCHL1 mRNA (PMID 39836092)
- [sodium arsenite results in increased abundance of Arsenic] which results in increased expression of UCHL1 mRNA (PMID 39836092)
- [sodium arsenite results in increased abundance of Arsenic] which results in increased expression of UCHL5 mRNA (PMID 39836092)
- [[sodium arsenite results in increased abundance of Arsenic] co-treated with [manganese chloride results in increased abundance of Manganese]] results in decreased expression of UCK1 mRNA (PMID 39836092)
- [[sodium arsenite results in increased abundance of Arsenic] co-treated with [manganese chloride results in increased abundance of Manganese]] results in increased expression of UFL1 mRNA (PMID 39836092)
- [sodium arsenite results in increased abundance of Arsenic] which results in increased expression of UFL1 mRNA (PMID 39836092)
- [[sodium arsenite results in increased abundance of Arsenic] co-treated with [manganese chloride results in increased abundance of Manganese]] results in increased expression of UFM1 mRNA (PMID 39836092)
- [sodium arsenite results in increased abundance of Arsenic] which results in increased expression of UFM1 mRNA (PMID 39836092)
- [[sodium arsenite results in increased abundance of Arsenic] co-treated with [manganese chloride results in increased abundance of Manganese]] results in decreased expression of UGCG mRNA (PMID 39836092)
- sodium arsenite results in increased expression of and affects the splicing of UGT1A5 mRNA (PMID 25879800)
- [sodium arsenite results in increased abundance of arsenite] which results in increased expression of UGT1A6 mRNA (PMID 32076005)
- [sodium arsenite results in increased abundance of Arsenic] which results in decreased expression of UHRF1 mRNA (PMID 39836092)
- [[sodium arsenite results in increased abundance of Arsenic] co-treated with [manganese chloride results in increased abundance of Manganese]] results in increased expression of ULBP3 mRNA (PMID 39836092)
- [sodium arsenite results in increased abundance of Arsenic] which results in increased expression of ULBP3 mRNA (PMID 39836092)
- dorsomorphin inhibits the reaction [sodium arsenite results in increased phosphorylation of ULK1 protein] (PMID 38101599)
- [[sodium arsenite results in increased abundance of Arsenic] co-treated with [manganese chloride results in increased abundance of Manganese]] results in increased expression of UMPS mRNA (PMID 39836092)
- Sirolimus inhibits the reaction [sodium arsenite affects the splicing of UNC13A mRNA] (PMID 39536963)
- [sodium arsenite results in increased abundance of Arsenic] which results in decreased expression of UNC50 mRNA (PMID 39836092)
- [[sodium arsenite results in increased abundance of Arsenic] co-treated with [manganese chloride results in increased abundance of Manganese]] results in decreased expression of UNK mRNA (PMID 39836092)
- [[sodium arsenite results in increased abundance of Arsenic] co-treated with [manganese chloride results in increased abundance of Manganese]] results in increased expression of UNKL mRNA (PMID 39836092)
